Participants:
- a 1-acyl-sn-glycero-3-phosphocholine [1-O-acyl-sn-glycero-3-phosphocholine]: CHEBI:58168; formula C9H19NO7PR, charge 0; SMILES [1*]C(=O)OC[C@@H](O)COP(=O)([O-])OCC[N+](C)(C)C
- a 1,2-diacyl-sn-glycero-3-phosphoethanolamine [1,2-diacyl-sn-glycero-3-phosphoethanolamine zwitterion]: CHEBI:64612; formula C7H12NO8PR2, charge 0; SMILES [1*]C(=O)OC[C@H](COP(=O)([O-])OCC[NH3+])OC([2*])=O
- a 1-acyl-sn-glycero-3-phosphoethanolamine [1-acyl-sn-glycero-3-phosphoethanolamine zwitterion]: CHEBI:64381; formula C6H13NO7PR, charge 0; SMILES [1*]C(=O)OC[C@@H](O)COP(=O)([O-])OCC[NH3+]
- a 1,2-diacyl-sn-glycero-3-phosphocholine [1,2-diacyl-sn-glycero-3-phosphocholine]: CHEBI:57643; formula C10H18NO8PR2, charge 0; SMILES [1*]C(=O)OC[C@H](COP(=O)([O-])OCC[N+](C)(C)C)OC([2*])=O
Reaction SMILES (left to right): [1*]C(=O)OC[C@@H](O)COP(=O)([O-])OCC[N+](C)(C)C.[1*]C(=O)OC[C@H](COP(=O)([O-])OCC[NH3+])OC([2*])=O>>[1*]C(=O)OC[C@@H](O)COP(=O)([O-])OCC[NH3+].[1*]C(=O)OC[C@]([H])(COP(=O)([O-])OCC[N+](C)(C)C)OC([2*])=O
Status: approved, chemically balanced.

Enzymes curated in Swiss-Prot (1 proteins, 1 organisms):
- Drosophila melanogaster (Fruit fly): Taz, Tafazzin (Q9V6G5; physiological direction left-to-right and right-to-left; experimental; PMID:17082194, PMID:19416660, PMID:22941046)

Literature: PMID:22941046, PMID:19416660, PMID:17082194

These participants make up RHEA:67668: a 1-acyl-sn-glycero-3-phosphocholine + a 1,2-diacyl-sn-glycero-3-phosphoethanolamine = a 1-acyl-sn-glycero-3-phosphoethanolamine + a 1,2-diacyl-sn-glycero-3-phosphocholine
General form of 2 reaction(s):
- 1-hexadecanoyl-2-(9Z,12Z-octadecadienoyl)-sn-glycero-3-phosphoethanolamine + 1-hexadecanoyl-sn-glycero-3-phosphocholine = 1-hexadecanoyl-2-(9Z,12Z-octadecadienoyl)-sn-glycero-3-phosphocholine + 1-hexadecanoyl-sn-glycero-3-phosphoethanolamine (RHEA:43820)
- 1,2-di-(9Z,12Z-octadecadienoyl)-sn-glycero-3-phosphoethanolamine + 1-tetradecanoyl-sn-glycero-3-phosphocholine = 1-(9Z,12Z-octadecadienoyl)-sn-glycero-3-phosphoethanolamine + 1-tetradecanoyl-2-(9Z,12Z-octadecadienoyl)-sn-glycero-3-phosphocholine (RHEA:67584)
